MNXR199640: 2-dehydropantoate 2-reductase

Reaction: NADH (MNXM10) + H(+) (MNXM1) + 2-dehydropantoate (MNXM959) = (S)-pantoate (MNXM1559642) + NAD(+) (MNXM8)
Mass and charge balanced.
Compounds:
- NADH (MNXM10; chebi:57945), C21H27N7O14P2, charge -2, SMILES NC(=O)C1=CN([C@@H]2O[C@H](COP(=O)([O-])OP(=O)([O-])OC[C@H]3O[C@@H](N4C=NC5=C4N=CN=C5N)[C@H](O)[C@@H]3O)[C@@H](O)[C@H]2O)C=CC1
- H(+) (MNXM1; mnx:PROTON), H, charge 1, SMILES [H+]
- 2-dehydropantoate (MNXM959; chebi:11561), C6H9O4, charge -1, SMILES CC(C)(CO)C(=O)C(=O)[O-]
- (S)-pantoate (MNXM1559642; metacycM:CPD-25381), C6H11O4, charge -1, SMILES CC(C)(CO)[C@H](O)C(=O)[O-]
- NAD(+) (MNXM8; chebi:57540), C21H26N7O14P2, charge -1, SMILES NC(=O)C1=CC=C[N+]([C@@H]2O[C@H](COP(=O)([O-])OP(=O)([O-])OC[C@H]3O[C@@H](N4C=NC5=C4N=CN=C5N)[C@H](O)[C@@H]3O)[C@@H](O)[C@H]2O)=C1
EC numbers: 1.1.1.169 (2-dehydropantoate 2-reductase)

The same reaction in each source database:
- MetaCyc RXN-22913: (S)-pantoate + NAD+ <= 2-dehydropantoate + NADH + H+
